EC 2.5.1.2: thiamine pyridinylase (BRENDA) (part 2 of 2)
Reaction: thiamine + Pyridine = 1-[(4-amino-2-methylpyrimidin-5-yl)methyl]pyridinium + 4-methyl-5-(2-hydroxyethyl)thiazole

Protein in Fistularia petimba: studied in [Nishimune 2008]
Natural substrates and products in Fistularia petimba: thiamine + pyridine -> 1-[(4-amino-2-methylpyrimidin-5-yl)methyl]pyridinium + 4-methyl-5-(2-hydroxyethyl)thiazole [Nishimune 2008]
Substrates and products in Fistularia petimba: thiamine + 2-mercaptoethanol -> ? [Nishimune 2008]; thiamine + 3-aminopyridine -> ? [Nishimune 2008]; thiamine + 4-aminopyridine -> ? [Nishimune 2008]; thiamine + aniline -> 5-(anilinomethyl)-2-methylpyrimidin-4-amine + 4-methyl-5-(2-hydroxyethyl)-thiazole [Nishimune 2008]; thiamine + cysteine -> ? [Nishimune 2008]; thiamine + L-lysine -> ? [Nishimune 2008]; thiamine + pyridine -> 1-[(4-amino-2-methylpyrimidin-5-yl)methyl]pyridinium + 4-methyl-5-(2-hydroxyethyl)thiazole (the reaction rate measured by pyridine as the second substrate is three times higher in pI 7-9 enzymes compared with pI 5.7 enzyme) [Nishimune 2008]; thiamine + pyridoxine -> ? [Nishimune 2008]
Metals and ions in Fistularia petimba: Cd2+ (weak activation with thiamine and aniline as substrates) [Nishimune 2008]
Inhibitors (-) in Fistularia petimba: Cd2+ (the degree of cadmium inhibition, when aniline is the cosubstrate, shows obvious differences between pI isozymes) [Nishimune 2008]
Source tissue in Fistularia petimba: liver [Nishimune 2008]
Subunits in Fistularia petimba: the purified preparation of the pI 5.7 isoenzyme gives an active 25 kDa subfragment by SDS-PAGE, together with a 15 kDa non-active subfragment. The enzyme is, thus, inferred to contain active subfragments together with the 15 kDa non-active fragments. Amino acid sequencing of the 25 kDa active subfragment reveals, together with the fully processed N-terminal sequence, two N-terminal peptides with extra Pro-Ser and Gly-Pro-Ser attached to it [Nishimune 2008]
Molecular weight in Fistularia petimba: 106000 Da (pI 5.7 isoenzyme, gel filtration) [Nishimune 2008]
pH optimum in Fistularia petimba: 7.8 (pI 7-9 isoenzym, thiamine + 2-mercaptoethanol) [Nishimune 2008]; 8.2 (pI 5.7 isoenzyme, thiamine + 2-mercaptoethanol) [Nishimune 2008]; 8.2 (pI 5.7 isoenzyme, thiamine + aniline) [Nishimune 2008]
Temperature optimum in Fistularia petimba: 45 °C (pI 5.7 isoenzyme, pI 7-9 isoenzym, thiamine + 2-mercaptoethanol) [Nishimune 2008]; 45-55 °C (pI 5.7 isoenzyme, pI 7-9 isoenzym, thiamine + aniline) [Nishimune 2008]
pI in Fistularia petimba: 5.7 (the liver of Fisturalia petimba contains thiaminase I of at least three different pIs and the major fraction exhibits pI 5.7. The most evident difference among pI isozymes is the size of the active subfragments into which they are dissociated. pI 5.7 enzyme dissociates into subfragments of 25 kDa, while pI 7-9 enzymes dissociates into approximately 22000 Da. The reaction rate measured by pyridine as the second substrate is three times higher in pI 7-9 enzymes compared with pI 5.7 enzyme. The degree of cadmium inhibition, when aniline is the cosubstrate, shows obvious differences between pI isozymes) [Nishimune 2008]
Purification in Fistularia petimba: pI 5.7 isoenzyme [Nishimune 2008]
Names used in Fistularia petimba: thiaminase I [Nishimune 2008]

Protein in Carassius auratus: crucian carp [Fujita 1954]
Activators (+) in Carassius auratus: aromatic amines (increased activity, aniline is the most potent activator, primary amines not directly attached to the benzene ring have no effect) [Fujita 1954]; heterocyclic amines (pyridine, 2-amino-pyridine, 3-amino-pyridine increase activity) [Fujita 1954]; heterocyclic amines (most 4-aminopyrimidines are inhibitory) [Fujita 1954]; aliphatic amines and taurine have no effect [Fujita 1954]; L-phenylalanine, L-tyrosine, L-tryptophan and gamma-aceto-gammachloropropyl acetate have no effect [Fujita 1954]; sulfhydryl compounds (increase activity, more markedly in bacteria) [Fujita 1954]
Inhibitors (-) in Carassius auratus: 4-aminopyrimidines (mostly inhibitory) [Fujita 1954]; Cu2+ (different inhibitory effects at 1 mM) [Fujita 1954]; Fe2+ (different inhibitory effects at 1 mM) [Fujita 1954]; Mn2+ (different inhibitory effects at 1 mM) [Fujita 1954]
Source tissue in Carassius auratus: gill [Fujita 1954]; intestine [Fujita 1954]; kidney (highest activity) [Fujita 1954]; liver [Fujita 1954]; muscle (scarcely found) [Fujita 1954]; ovary [Fujita 1954]
pH optimum in Carassius auratus: 6 [Fujita 1954]
Temperature range in Carassius auratus: 90 °C (inactivation after 10 min) [Fujita 1954]

Protein in Pteridium esculentum: bracken fern [McCleary 1977]
Natural substrates and products in Pteridium esculentum: thiamine + hydroxyproline -> 4-methyl-5-(2-hydroxyethyl)-thiazole + 1-[(4-amino-2-methylpyrimidin-5-yl)methyl]4-hydroxypyrrolidine-2-carboxylic acid [McCleary 1977]; thiamine + proline -> 4-methyl-5-(2-hydroxyethyl)-thiazole + 1-[(4-amino-2-methylpyrimidin-5-yl)methyl]pyrrolidine-2-carboxylic acid [McCleary 1977]
Substrates and products in Pteridium esculentum: thiamine + aniline -> 5-(anilinomethyl)-2-methylpyrimidin-4-amine + 4-methyl-5-(2-hydroxyethyl)-thiazole [McCleary 1977]; thiamine + nicotinic acid -> ? [McCleary 1977]; thiamine + pyridine -> heteropyrithiamine + 4-methyl-5-(2-hydroxyethyl)-thiazole [McCleary 1977]
Inhibitors (-) in Pteridium esculentum: HgCl2 (potent inhibitor at 0.001 mM) [McCleary 1977]; Mersalyl acid (potent inhibitor at 0.001 mM) [McCleary 1977]; p-chloromercuribenzoate (complete inhibition at 0.001 mM) [McCleary 1977]
KM in Pteridium esculentum: 0.003 mM for thiamine (measured in Pi-Tris and Pi-diphosphate, the same as for thiamine diphosphate) [McCleary 1977]; 0.7 mM for Pyridine [McCleary 1977]; 1.4 mM for aniline (lower maximal activity than pyridine and nicotinic acid) [McCleary 1977]; 29 mM for nicotinic acid [McCleary 1977]
Source tissue in Pteridium esculentum: frond (very low activity in youngs and old fronds) [McCleary 1977]; tuber (very low activity) [McCleary 1977]
Molecular weight in Pteridium esculentum: 93000 Da (gel filtration) [McCleary 1977]
pH optimum in Pteridium esculentum: 8-9 [McCleary 1977]
pH range in Pteridium esculentum: 3-12 [McCleary 1977]
pH stability in Pteridium esculentum: 3-12 (stable in this range) [McCleary 1977]

Protein in Cheilanthes sieberi: rock fern [McCleary 1977]
Substrates and products in Cheilanthes sieberi: thiamine + aniline -> 5-(anilinomethyl)-2-methylpyrimidin-4-amine + 4-methyl-5-(2-hydroxyethyl)-thiazole [McCleary 1977]; thiamine + nicotinic acid -> ? [McCleary 1977]; thiamine + pyridine -> heteropyrithiamine + 4-methyl-5-(2-hydroxyethyl)-thiazole [McCleary 1977]
Inhibitors (-) in Cheilanthes sieberi: HgCl2 (potent inhibitor at 0.001 mM) [McCleary 1977]; Mersalyl acid (potent inhibitor at 0.001 mM) [McCleary 1977]; p-chloromercuribenzoate (complete inhibition at 0.001 mM) [McCleary 1977]
KM in Cheilanthes sieberi: 0.003 mM for thiamine (measured in Pi-Tris and Pi-diphosphate, the same as for thiamine diphosphate) [McCleary 1977]; 5 mM for Pyridine [McCleary 1977]; 5.1 mM for aniline (lower maximal activity than pyridine and nicotinic acid) [McCleary 1977]; 55 mM for nicotinic acid [McCleary 1977]
Source tissue in Cheilanthes sieberi: frond (activity found in lush fronds) [McCleary 1977]
Molecular weight in Cheilanthes sieberi: 107000 Da (gel filtration) [McCleary 1977]
pH optimum in Cheilanthes sieberi: 8-9 [McCleary 1977]
pH range in Cheilanthes sieberi: 3-12 [McCleary 1977]
pH stability in Cheilanthes sieberi: 3-12 (stable in this range) [McCleary 1977]

Protein in Velesunio ambiguus: freshwater mussel [McCleary 1977]
Substrates and products in Velesunio ambiguus: thiamine + aniline -> 5-(anilinomethyl)-2-methylpyrimidin-4-amine + 4-methyl-5-(2-hydroxyethyl)-thiazole [McCleary 1977]; thiamine + nicotinic acid -> ? [McCleary 1977]; thiamine + pyridine -> heteropyrithiamine + 4-methyl-5-(2-hydroxyethyl)-thiazole [McCleary 1977]
Inhibitors (-) in Velesunio ambiguus: HgCl2 (potent inhibitor at 0.001 mM) [McCleary 1977]; Mersalyl acid (potent inhibitor at 0.001 mM) [McCleary 1977]; p-chloromercuribenzoate (complete inhibition at 0.001 mM) [McCleary 1977]
KM in Velesunio ambiguus: 0.003 mM for thiamine (measured in Pi-Tris and Pi-diphosphate, the same as for thiamine diphosphate) [McCleary 1977]; 0.7 mM for Pyridine [McCleary 1977]; 0.9 mM for nicotinic acid [McCleary 1977]; 2 mM for aniline (lower maximal activity than pyridine and nicotinic acid) [McCleary 1977]
Source tissue in Velesunio ambiguus: whole body (activity found) [McCleary 1977]
Molecular weight in Velesunio ambiguus: 110000 Da (gel filtration) [McCleary 1977]
pH optimum in Velesunio ambiguus: 8-9 [McCleary 1977]
pH range in Velesunio ambiguus: 3-12 [McCleary 1977]
pH stability in Velesunio ambiguus: 3-12 (stable in this range) [McCleary 1977]

Protein in Meretrix meretrix: clam [Fujita 1954]
Activators (+) in Meretrix meretrix: aromatic amines (increased activity, aniline is the most potent activator, primary amines not directly attached to the benzene ring have no effect) [Fujita 1954]; heterocyclic amines (pyridine, 2-amino-pyridine, 3-amino-pyridine increase activity) [Fujita 1954]; heterocyclic amines (most 4-aminopyrimidines are inhibitory) [Fujita 1954]; aliphatic amines and taurine have no effect [Fujita 1954]; L-phenylalanine, L-tyrosine, L-tryptophan and gamma-aceto-gammachloropropyl acetate have no effect [Fujita 1954]; sulfhydryl compounds (increase activity, more markedly in bacteria) [Fujita 1954]
Inhibitors (-) in Meretrix meretrix: 4-aminopyrimidines (mostly inhibitory) [Fujita 1954]; Cu2+ (different inhibitory effects at 1 mM) [Fujita 1954]; Fe2+ (different inhibitory effects at 1 mM) [Fujita 1954]; Mn2+ (different inhibitory effects at 1 mM) [Fujita 1954]
Source tissue in Meretrix meretrix: whole body [Fujita 1954]
pH optimum in Meretrix meretrix: 5 [Fujita 1954]
Temperature range in Meretrix meretrix: 90 °C (inactivation after 15 min) [Fujita 1954]

Protein in Pteridium aquilinum: var. Japonicum, bracken fern [Fujita 1954]
Activators (+) in Pteridium aquilinum: aniline (activated by 1 mM) [Fujita 1954]; aromatic amines (increased activity, aniline is the most potent activator, primary amines not directly attached to the benzene ring have no effect) [Fujita 1954]; heterocyclic amines (pyridine, 2-amino-pyridine, 3-amino-pyridine increase activity) [Fujita 1954]; heterocyclic amines (nicotinic acid and quinolone increase activity) [Fujita 1954]; aliphatic amines and taurine have no effect [Fujita 1954]
Inhibitors (-) in Pteridium aquilinum: Cu2+ (different inhibitory effects at 1 mM) [Fujita 1954]; Fe2+ (different inhibitory effects at 1 mM) [Fujita 1954]; Mn2+ (different inhibitory effects at 1 mM) [Fujita 1954]
Source tissue in Pteridium aquilinum: whole body [Fujita 1954]
pH optimum in Pteridium aquilinum: 6 [Fujita 1954]
Temperature range in Pteridium aquilinum: 50-60 °C (maximal activity) [Fujita 1954]; 100 °C (inactivation after 15 min) [Fujita 1954]
Application in Pteridium aquilinum: medicine (ferns that have thiaminase produce thiamine deficiency in rat, cattle and horse) [Fujita 1954]

Protein in Celosia crista: cockscomb [Fujita 1954]
Activators (+) in Celosia crista: aromatic amines (increased activity, aniline is the most potent activator, primary amines not directly attached to the benzene ring have no effect) [Fujita 1954]; heterocyclic amines (pyridine, 2-amino-pyridine, 3-amino-pyridine increase activity) [Fujita 1954]; aliphatic amines and taurine have no effect [Fujita 1954]
Inhibitors (-) in Celosia crista: Cu2+ (different inhibitory effects at 1 mM) [Fujita 1954]; Fe2+ (different inhibitory effects at 1 mM) [Fujita 1954]; Mn2+ (different inhibitory effects at 1 mM) [Fujita 1954]
Source tissue in Celosia crista: flower (less activity than in leaves) [Fujita 1954]; leaf [Fujita 1954]
pH optimum in Celosia crista: 5.5 [Fujita 1954]
Temperature range in Celosia crista: 100 °C (inactivation after 15 min) [Fujita 1954]

Protein in Aneurinibacillus aneurinilyticus: BKA [Fujita 1954]
Substrates and products in Aneurinibacillus aneurinilyticus: thiamine + aniline -> 5-(anilinomethyl)-2-methylpyrimidin-4-amine + 4-methyl-5-(2-hydroxyethyl)-thiazole [Fujita 1954]
Inhibitors (-) in Aneurinibacillus aneurinilyticus: aromatic amines (inhibited by or without effect) [Fujita 1954]; Cu2+ (different inhibitory effects at 1 mM) [Fujita 1954]; Fe2+ (different inhibitory effects at 1 mM) [Fujita 1954]; heterocyclic amines [Fujita 1954]; Mn2+ (different inhibitory effects at 1 mM) [Fujita 1954]
pH optimum in Aneurinibacillus aneurinilyticus: 8 [Fujita 1954]
Temperature range in Aneurinibacillus aneurinilyticus: 100 °C (inactivation after 10 min) [Fujita 1954]
Application in Aneurinibacillus aneurinilyticus: medicine (bacteria can infect organisms and produce thiaminase disease) [Fujita 1954]

Protein in Equisetum arvense: horsetail [Fujita 1954, Fabre 1993]
Activators (+) in Equisetum arvense: aniline (activated by 1 mM) [Fujita 1954]
Source tissue in Equisetum arvense: whole body [Fujita 1954]; whole body (vacuum dried and fresh extracts have thiaminase activity, aqueous extract and alcohol extract have no activity) [Fabre 1993]
pH optimum in Equisetum arvense: 8-9 [Fabre 1993]
Temperature optimum in Equisetum arvense: 37 °C (in 0.1 M disodium hydrogenophosphate buffer) [Fabre 1993]
Temperature range in Equisetum arvense: 37-65 °C (enzyme is stable) [Fabre 1993]; 70 °C (50% denaturation) [Fabre 1993]
Application in Equisetum arvense: medicine [Fujita 1954]; medicine (plant extracts that have thiaminase activity can be toxic to animals or humans) [Fabre 1993]

Protein in Burkholderia thailandensis: studied in [Lau 2015]; BTH_II1306 (Q2T5P7) [Sannino 2018]
Function in Burkholderia thailandensis: physiological function (Burkholderia thailandensis possesses thiaminase I which catalyzes degradation of thiamine to 4-methyl-5-thiazoleethanol. ThiM, which encodes hydroxyethylthiazole kinase responsible for degradation of 4-methyl-5-thiazoleethanol, is present and expressed in Burkholderia thailandensis) [Lau 2015]; malfunction (thiaminase I is specifically implicated in thiamine deficiency syndromes in animals) [Sannino 2018]; metabolism (the enzyme cleaves phosphorylated thiamine and toxic analogs, which releases precursors that can then be used for thiamine synthesis) [Sannino 2018]; physiological function (thiaminase I provides a growth advantage by salvaging precursors from environmental thiamine and its analogs in Burkholderia thailandensis) [Sannino 2018]
Names used in Burkholderia thailandensis: thiaminase I [Lau 2015, Sannino 2018]

Protein in Acanthogobius flavimanus: goby [Fujita 1954]
Source tissue in Acanthogobius flavimanus: gastrointestinal tract [Fujita 1954]; gill [Fujita 1954]; heart [Fujita 1954]; liver [Fujita 1954]; muscle [Fujita 1954]

Protein in Anguilla japonica: eel [Fujita 1954]
Source tissue in Anguilla japonica: gastrointestinal tract [Fujita 1954]; gill [Fujita 1954]; head [Fujita 1954]; liver (no activity) [Fujita 1954]; muscle (no activity) [Fujita 1954]

Protein in Dicranopteris sp.: studied in [Fujita 1954]
Inhibitors (-) in Dicranopteris sp.: Cu2+ (different inhibitory effects at 1 mM) [Fujita 1954]; Fe2+ (different inhibitory effects at 1 mM) [Fujita 1954]; Mn2+ (different inhibitory effects at 1 mM) [Fujita 1954]
pH optimum in Dicranopteris sp.: 6 [Fujita 1954]
Temperature range in Dicranopteris sp.: 100 °C (inactivation after 15 min) [Fujita 1954]

Protein in Silurus asotus: catfish [Fujita 1954]
Source tissue in Silurus asotus: intestine [Fujita 1954]; kidney [Fujita 1954]; liver [Fujita 1954]; spleen [Fujita 1954]; stomach [Fujita 1954]

Protein in Clupea harengus: baltic herring [Wistbacka 2002]; membras, the thiaminase activity is about 10fold higher than that in Sprattus sprattus [Wistbacka 2008]
Substrates and products in Clupea harengus: thiamine -> ? (there is activity without base substrate) [Wistbacka 2002]; thiamine + aniline -> 5-(anilinomethyl)-2-methylpyrimidin-4-amine + 4-methyl-5-(2-hydroxyethyl)-thiazole (activity found) [Wistbacka 2002]
Source tissue in Clupea harengus: whole body (homogenate) [Wistbacka 2002]; thiaminase activity of undigested Baltic herring (Clupea harengus membras) found in Baltic salmon (Salmo salar) stomachs is significantly higher than that of trawl-caught Baltic herring from the same sea area, suggesting that there may be a higher risk of predation for Baltic herring with high thiaminase activity, possibly linked to their health. Thiaminase activity of the gastrointestinal contents of Baltic salmon, feeding almost entirely on Baltic herring in the Gulf of Bothnia, is significantly higher than for Baltic salmon feeding on both Baltic herring and sprat in the Gulf of Bothnia. Therefore, Baltic herring may be the major source of thiaminase for Baltic salmon. A tank experiment demonstrates that thiaminase activity in Baltic herring may vary, even within very short time periods [Wistbacka 2008]

Protein in Auxis hira: studied in [Fujita 1954]
Source tissue in Auxis hira: eye (ball) [Fujita 1954]; gill [Fujita 1954]; intestine [Fujita 1954]; muscle [Fujita 1954]

Protein in Corbicula leana: studied in [Fujita 1954]
Source tissue in Corbicula leana: viscus (high activity) [Fujita 1954]; whole body [Fujita 1954]
pH optimum in Corbicula leana: 5.5 [Fujita 1954]
Temperature range in Corbicula leana: 100 °C (inactivation after 10 min) [Fujita 1954]

Protein in Eleotris oxycephala: studied in [Fujita 1954]
Source tissue in Eleotris oxycephala: gastrointestinal tract [Fujita 1954]; gill [Fujita 1954]; liver [Fujita 1954]; spleen (highest activity found) [Fujita 1954]

Protein in Mugil cephalus: grey mullet [Fujita 1954]
Source tissue in Mugil cephalus: gill [Fujita 1954]; kidney (highest activity) [Fujita 1954]; liver [Fujita 1954]; spleen [Fujita 1954]

Protein in Carassius carassius: studied in [Wistbacka 2009]
Function in Carassius carassius: physiological function (crucian carp known to harbor thiaminase I activity are injected intramuscularly with live Aeromonas salmonicida. Significantly higher thiaminase activities are measured in all tissues of fish injected with live bacteria than in the control group. Different allocation pattern are shown: The amount of thiaminase I enzyme is elevated in the whole blood of injected fish in the absence of natural cosubstrate(s). The thiaminase activity of the injected, inflamed muscle suggests that both the amount of thiaminase enzyme and an unidentified natural cosubstrate(s) is elevated. This suggests that in addition to the enzyme, some cosubstrate(s) of fish or pathogen origin play a regulatory role in the physiological significance of thiaminase I activity in vivo) [Wistbacka 2009]
Source tissue in Carassius carassius: blood [Wistbacka 2009]; muscle [Wistbacka 2009]
Names used in Carassius carassius: thiaminase I [Wistbacka 2009]

Protein in Misgurnus anguillicaudatus: loach [Fujita 1954]
Source tissue in Misgurnus anguillicaudatus: head [Fujita 1954]; muscle [Fujita 1954]; ovary [Fujita 1954]

Protein in Paenibacillus thiaminolyticus YUSM I00I: studied in [Suzuki 1973]
Substrates and products in Paenibacillus thiaminolyticus YUSM I00I: primary substrates inactivate the enzyme at 0.006 mM and secondary substrates or acceptor bases reactivate the enzyme at 10 mM, each substrate at high concentrations eliminates the inactivation of the other substrate [Suzuki 1973]; thiamine + aniline -> 5-(anilinomethyl)-2-methylpyrimidin-4-amine + 4-methyl-5-(2-hydroxyethyl)-thiazole [Suzuki 1973]; thiamine + pyridine -> heteropyrithiamine + 4-methyl-5-(2-hydroxyethyl)-thiazole [Suzuki 1973]

Protein in Salmo salar: baltic salmon [Wistbacka 2002]
Substrates and products in Salmo salar: thiamine -> ? (there is activity without base substrate) [Wistbacka 2002]; thiamine + aniline -> 5-(anilinomethyl)-2-methylpyrimidin-4-amine + 4-methyl-5-(2-hydroxyethyl)-thiazole (activity found) [Wistbacka 2002]
Source tissue in Salmo salar: gastrointestinal tract (fluid) [Wistbacka 2002]

Protein in Athyrium nipponicum / Dryopteris erythrosora / Polystichum fortunei / Polystichum tsus-simense / Struthiopteris nipponica: studied in [Fujita 1954]
Activators (+) in Athyrium nipponicum / Dryopteris erythrosora / Polystichum fortunei / Polystichum tsus-simense / Struthiopteris nipponica: aniline (activated by 1 mM) [Fujita 1954]
Source tissue in Athyrium nipponicum / Dryopteris erythrosora / Polystichum fortunei / Polystichum tsus-simense / Struthiopteris nipponica: whole body [Fujita 1954]

Protein in Dicranopteris linearis / Lycopodium clavatum: studied in [Fujita 1954]
Activators (+) in Dicranopteris linearis / Lycopodium clavatum: aniline (not activated by 1 mM) [Fujita 1954]
Source tissue in Dicranopteris linearis / Lycopodium clavatum: whole body [Fujita 1954]

Protein in Haliotis gigantea / Turbo cornutus: studied in [Fujita 1954]
Source tissue in Haliotis gigantea / Turbo cornutus: muscle (scarcely found) [Fujita 1954]; viscus (high activity) [Fujita 1954]

Protein in Ischikauia steenackeri: studied in [Fujita 1954]
Source tissue in Ischikauia steenackeri: gastrointestinal tract [Fujita 1954]; liver [Fujita 1954]

Protein in Odontobutis obscura: studied in [Fujita 1954]
Source tissue in Odontobutis obscura: gill [Fujita 1954]; liver [Fujita 1954]

Protein in Osmunda japonica: osmund royal [Fujita 1954]
Activators (+) in Osmunda japonica: aniline (activated by 1 mM) [Fujita 1954]
Source tissue in Osmunda japonica: whole body [Fujita 1954]

Protein in Paenibacillus thiaminolyticus BMM: BMM strain [Fujita 1954, Hutter 1987]
Substrates and products in Paenibacillus thiaminolyticus BMM: thiamine + aniline -> 5-(anilinomethyl)-2-methylpyrimidin-4-amine + 4-methyl-5-(2-hydroxyethyl)-thiazole [Fujita 1954, Hutter 1987]; thiamine + quinoline -> 4-methyl-5-(2-hydroxyethyl)-thiazole + 1-[(4-amino-2-methylpyrimidin-5-yl)methyl]quinolinium [Hutter 1987]

Protein in Panulirus japonicus: spiny lobster [Fujita 1954]
Source tissue in Panulirus japonicus: liver [Fujita 1954]; muscle (scarcely found) [Fujita 1954]

Protein in Polystichum aculeatum: var. Japonicum [Fujita 1954]
Activators (+) in Polystichum aculeatum: aniline (activated by 1 mM) [Fujita 1954]
Source tissue in Polystichum aculeatum: whole body [Fujita 1954]

Protein in Portunus trituberculatus: crab [Fujita 1954]
Source tissue in Portunus trituberculatus: liver [Fujita 1954]; muscle (scarcely found) [Fujita 1954]

Protein in Burkholderia pseudomallei: studied in [Lau 2015]
Function in Burkholderia pseudomallei: physiological function (Burkholderia pseudomallei possesses thiaminase I which catalyzes degradation of thiamine to 4-methyl-5-thiazoleethanol. ThiM, which encodes hydroxyethylthiazole kinase responsible for degradation of 4-methyl-5-thiazoleethanol, is absent or not expressed in all Burkholderia pseudomallei strains. The high 4-methyl-5-thiazoleethanol level in Burkholderia pseudomallei is likely due to the absence of hydroxyethylthiazole kinase and hence reduced downstream degradation) [Lau 2015]
Names used in Burkholderia pseudomallei: thiaminase I [Lau 2015]

Protein in Alosa pseudoharengus / Campostoma anomalum / Catostomus commersonii / Dorosoma cepedianum / Etheostoma olmstedi / Exoglossum maxillingua / Fundulus diaphanus / Luxilus cornutus / Notropis hudsonius / Rhinichthys cataractae / Semotilus corporalis: studied in [Boggs 2019]
Function in Alosa pseudoharengus / Campostoma anomalum / Catostomus commersonii / Dorosoma cepedianum / Etheostoma olmstedi / Exoglossum maxillingua / Fundulus diaphanus / Luxilus cornutus / Notropis hudsonius / Rhinichthys cataractae / Semotilus corporalis: evolution (thiaminase activity is generally higher in the basal teleosts (clupeids, cyprinids, and catostomids) than in the more derived neoteleosts (percids and centrarchids). Thus, thiaminase activity may be a function of trait selection over evolutionary time) [Boggs 2019]
Names used in Alosa pseudoharengus / Campostoma anomalum / Catostomus commersonii / Dorosoma cepedianum / Etheostoma olmstedi / Exoglossum maxillingua / Fundulus diaphanus / Luxilus cornutus / Notropis hudsonius / Rhinichthys cataractae / Semotilus corporalis: thiaminase I [Boggs 2019]

Protein in Anadara inflata / Hypomesus olidus / Leucopsarion petersii / Mactra sulcataria / Rhinogobius similis / Thiara libertina: studied in [Fujita 1954]
Source tissue in Anadara inflata / Hypomesus olidus / Leucopsarion petersii / Mactra sulcataria / Rhinogobius similis / Thiara libertina: whole body (very low activity) [Fujita 1954]

Protein in Aneurinibacillus aneurinilyticus BKA: BKA [Fujita 1954]
Substrates and products in Aneurinibacillus aneurinilyticus BKA: thiamine + aniline -> 5-(anilinomethyl)-2-methylpyrimidin-4-amine + 4-methyl-5-(2-hydroxyethyl)-thiazole [Fujita 1954]

Protein in Charybdis 6-dentata: studied in [Fujita 1954]
Source tissue in Charybdis 6-dentata: liver [Fujita 1954]

Protein in Circe scripta / Clava kochi / Dryopteris lacera / Gnathopogon mayedae / Mactra quadrangularis / Paphia philippinarum / Polystichum falcatum / Umbonium costatum: studied in [Fujita 1954]
Source tissue in Circe scripta / Clava kochi / Dryopteris lacera / Gnathopogon mayedae / Mactra quadrangularis / Paphia philippinarum / Polystichum falcatum / Umbonium costatum: whole body [Fujita 1954]

Protein in Cristaria plicata: fresh-water mussel [Fujita 1954]
Source tissue in Cristaria plicata: whole body [Fujita 1954]

Protein in Eviota abax: studied in [Fujita 1954]
Source tissue in Eviota abax: liver (scarcely found) [Fujita 1954]

Protein in Haliotis japonica: studied in [Fujita 1954]
Source tissue in Haliotis japonica: muscle (scarcely found) [Fujita 1954]

Protein in Leptochilus ellipticus: var. Typican [Fujita 1954]
Source tissue in Leptochilus ellipticus: whole body [Fujita 1954]

Protein in Ostrea laperousei: oyster [Fujita 1954]
Source tissue in Ostrea laperousei: whole body (very low activity) [Fujita 1954]

Protein in Solen gouldi: razor shell [Fujita 1954]
Source tissue in Solen gouldi: whole body [Fujita 1954]

Protein in Viviparus malleatus: mud snail [Fujita 1954]
Source tissue in Viviparus malleatus: whole body [Fujita 1954]

Protein in Paenibacillus thiaminolyticus M: M strain [Wittliff 1968]
Substrates and products in Paenibacillus thiaminolyticus M: thiamine + aniline -> 5-(anilinomethyl)-2-methylpyrimidin-4-amine + 4-methyl-5-(2-hydroxyethyl)-thiazole [Wittliff 1968]

Protein in Megasphaera elsdenii: studied in [Boyd 1985]
Substrates and products in Megasphaera elsdenii: thiamine + aniline -> 5-(anilinomethyl)-2-methylpyrimidin-4-amine + 4-methyl-5-(2-hydroxyethyl)-thiazole [Boyd 1985]

Protein in Marsilea angustifolia: studied in [McCleary 1977]
Source tissue in Marsilea angustifolia: frond (very low activity in lush fronds) [McCleary 1977]

Protein in Marsilea mutica: studied in [McCleary 1977]
Source tissue in Marsilea mutica: frond (activity found in lush fronds) [McCleary 1977]

Protein in Elliptio complanata: studied in [Blakeslee 2015]
Specific activity in Elliptio complanata: average thaminase activity is 7.2 microM per g and min. Native freshwater mussel thiaminase activity is within the range observed for invasive dreissenids [Blakeslee 2015]

Protein in Strophitus undulatus: studied in [Blakeslee 2015]
Specific activity in Strophitus undulatus: average thaminase activity is 42 microM per g and min. Gravid mussels show signifcantly lower thiaminase activity (28 microM /g and min) than non-gravid muscles (42 microM /g and min). Native freshwater mussel thiaminase activity is within the range observed for invasive dreissenids [Blakeslee 2015]

Protein in no activity in Astroconger myriaster / no activity in Cambaroides japonicus / no activity in Camposcia retusa / no activity in Metapenaeopsis acclivis / no activity in Plecoglossus altivelis / no activity in Squilla oratoria: studied in [Fujita 1954]

Protein in Paenibacillus thiaminolyticus DBM 1068: DBM 1068 [Ruml 1995]

Protein in Gasterosteus aculeatus: very low activity [Wistbacka 2008]

Protein in Sprattus sprattus: the thiaminase activity in Clupea harengus membras is about 10fold higher than that in Sprattus sprattus [Wistbacka 2008]

Protein in Paenibacillus thiaminolyticus 8103: studied in [Kraft 2014]

Protein in Burkholderia thailandensis ATCC 700388: BTH_II1306 (Q2T5P7) [Sannino 2018]

References:
[Fujita 1954] Fujita, A. Thiaminase (1954), Adv. Enzymol. Relat. Subj. Biochem., 15, 389-421.
[Wittliff 1968] Wittliff, J.L.; Airth, R.L. The extracellular thiaminase I of Bacillus thiaminolyticus. I. Purification and physicochemical properties (1968), Biochemistry, 7, 736-744.
[Boyd 1985] Boyd, J.W. Studies on thiaminase I activity in ruminant faeces and rumen bacteria (1985), J. Agric. Sci., 104, 637-642.
[Suzuki 1973] Suzuki, K.; Ooba, J.I. Reversible inactivation of extracellular thiaminase I in Bacillus thiaminolyticus. I. Inactivation by the primary substrate and reactivation by the secondary substrate (1973), Biochim. Biophys. Acta, 293, 111-117.
[McCleary 1977] McCleary, B.V.; Chick, B.F. The purification and properties of a thiaminase I enzyme from nardoo (Marsilea Drumondii) (1977), Phytochemistry, 16, 207-213.
[Hutter 1987] Hutter, J.A.; Slama, J.T. Inhibition of thiaminase I from Bacillus thiaminolyticus. Evidence supporting a covalent 1,6-dihydropyrimidinyl-enzyme intermediate (1987), Biochemistry, 26, 1969-1973.
[Fabre 1993] Fabre, B.; Geay, B.; Beaufils, P. Thiaminase activity in Equisetum arvense and its extracts (1993), Plant. Med. Phytother., 26, 190-197.
[Ruml 1995] Ruml, T.; Silhankova, L.; Brunerova, M. Purification of thiaminase I for analytical purposes (1995), Potravinarske Vedy, 13, 181-187.
[Wistbacka 2002] Wistbacka, S.; Heinonen, A.; Bylund, G. Thiaminase activity of gastrointestinal contents of salmon and herring from the Baltic Sea (2002), J. Fish Biol., 60, 1031-1042.
[Wistbacka 2008] Wistbacka, S.; Bylund, G. Thiaminase activity of Baltic salmon prey species: a comparison of net- and predator-caught samples (2008), J. Fish Biol., 72, 787-802.
[Nishimune 2008] Nishimune, T.; Watanabe, Y.; Okazaki, H. Studies on the polymorphism of thiaminase I in seawater fish (2008), J. Nutr. Sci. Vitaminol., 54, 339-346.
[Wistbacka 2009] Wistbacka, S.; Loennstroem, L.G.; Bonsdorff, E.; Bylund, G. Thiaminase activity of crucian carp Carassius carassius injected with a bacterial fish pathogen, Aeromonas salmonicida subsp. salmonicida (2009), J. Aquat. Anim. Health, 21, 217-228.
[Lau 2015] Lau, S.; Lam, C.; Curreem, S.; Lee, K.; Chow, W.; Lau, C.; Sridhar, S.; Wong, S.; Martelli, P.; Hui, S.; Yuen, K.; Woo, P. Metabolomic profiling of Burkholderia pseudomallei using UHPLC-ESI-Q-TOF-MS reveals specific biomarkers including 4-methyl-5-thiazoleethanol and unique thiamine degradation pathway (2015), Cell Biosci., 5, 26.
[Blakeslee 2015] Blakeslee, C.; Sweet, S.; Galbraith, H.; Honeyfield, D. Thiaminase activity in native freshwater mussels (2015), J. Great Lakes Res., 41, 516-519.
[Kraft 2014] Kraft, C.; Gordon, E.; Angert, E. A rapid method for assaying thiaminase I activity in diverse biological samples (2014), PLoS ONE, 9, e92688.
[Sannino 2018] Sannino, D.R.; Kraft, C.E.; Edwards, K.A.; Angert, E.R. Thiaminase I provides a growth advantage by salvaging precursors from environmental thiamine and its analogs in Burkholderia thailandensis (2018), Appl. Environ. Microbiol., 84, e01268-18 .
[Boggs 2019] Boggs, K.; Spooner, D.; Honeyfield, D.; Shull, D.; Wertz, T.; Sweet, S. Phylogeny and foraging mode correspond with thiaminase activity in freshwater fishes Potential links to environmental factors (2019), Freshw. Sci., 38, 605-615 .